Organism: Bacillus subtilis subsp. subtilis str. 168
Source: Abasy Atlas

Activated targets (4):
- ntdB (BSU10540), NTD biosynthesis operon putative hydrolase NtdB: weak evidence
- glcP (BSU10520), sugar transporter: weak evidence
- ntdC (BSU10530), NTD biosynthesis operon putative oxidoreductase NtdC: weak evidence
- ntdA (BSU10550), NTD biosynthesis operon protein NtdA: weak evidence

Regulon: ntdR regulon
Regulator gene: BSU10560, transcriptional regulator of the ntd operon (NtdR-NTD) (recent HGT island)
